Organism: Homo sapiens

Receptors in cell-cell communication lists:
- BMPR1A (Bone morphogenetic protein receptor type-1A): listed by Baccin 2019 (via LIANA), CellCall (via LIANA), CellTalkDB, ConnectomeDB2025, EMBRACE (via LIANA), Guide to Pharmacology (via LIANA), HPMR (via LIANA), LRdb, NicheNet v1, NicheNet v2, OmniPath ligrecextra, Pavlicev 2017, Qiao 2014, Ramilowski 2015, Raredon 2019, connectomeDB2020, iTALK; secreted ligand; literature supported; stimulation; BMP; PMID 15621726, 12700180, 11263668, 10881198, 10692589, 15064755, 10712517, 19735544, 19956691, 21702718, 9748228, 16672363, 18937504, 25938661, 10880444, 17295905, 17483092, 18160401, 21054789, 19804412, 26330344, 18070108, 20860622, 17145710
- BMPR1B (Bone morphogenetic protein receptor type-1B): listed by Baccin 2019 (via LIANA), CellCall (via LIANA), CellTalkDB, ConnectomeDB2025, EMBRACE (via LIANA), Guide to Pharmacology (via LIANA), HPMR (via LIANA), LRdb, NicheNet v1, NicheNet v2, OmniPath ligrecextra, Pavlicev 2017, Qiao 2014, Ramilowski 2015, connectomeDB2020, iTALK; secreted ligand; literature supported; stimulation; PMID 7811286, 15621726, 12700180, 9872992, 15064755, 10712517, 19735544, 19956691, 21702718, 9748228, 19229295, 18070108
- BMPR2 (Bone morphogenetic protein receptor type-2): listed by Baccin 2019 (via LIANA), CellCall (via LIANA), CellTalkDB, ConnectomeDB2025, EMBRACE (via LIANA), Guide to Pharmacology (via LIANA), LRdb, NicheNet v1, NicheNet v2, OmniPath ligrecextra, Pavlicev 2017, Qiao 2014, Ramilowski 2015, Raredon 2019, connectomeDB2020, iTALK; secreted ligand; literature supported; stimulation; BMP; PMID 11263668, 15621726, 10880444, 10712517, 21702718, 7791754, 17295905, 25938661, 18342887, 24337809, 10880440, 23180781, 16446785, 23331499
- ACVR1 (Activin receptor type-1): listed by Baccin 2019 (via LIANA), CellCall (via LIANA), CellTalkDB, ConnectomeDB2025, EMBRACE (via LIANA), Guide to Pharmacology (via LIANA), LIANA consensus, LRdb, NicheNet v1, NicheNet v2, OmniPath ligrecextra, Pavlicev 2017, Ramilowski 2015, Raredon 2019, iTALK; literature supported; stimulation; BMP; PMID 28977600, 8006002
- ACVR2A (Activin receptor type-2A): listed by Baccin 2019 (via LIANA), CellTalkDB, ConnectomeDB2025, EMBRACE (via LIANA), Guide to Pharmacology (via LIANA), NicheNet v1, NicheNet v2, OmniPath ligrecextra, Pavlicev 2017, Qiao 2014, Ramilowski 2015, Raredon 2019, connectomeDB2020, iTALK; secreted ligand; literature supported; stimulation; BMP; PMID 21702718, 9748228, 18070108, 10880444, 17483092, 25938661, 16672363, 17295905, 20959140
- ACVR2B (Activin receptor type-2B): listed by Baccin 2019 (via LIANA), CellTalkDB, ConnectomeDB2025, EMBRACE (via LIANA), Guide to Pharmacology (via LIANA), LRdb, NicheNet v1, NicheNet v2, OmniPath ligrecextra, Pavlicev 2017, Qiao 2014, Ramilowski 2015, connectomeDB2020, iTALK; secreted ligand; literature supported; stimulation; PMID 20385559, 28977600, 21702718, 9748228, 15064755, 23331499, 17295905, 24337809, 16446785, 18988627
- ENG (Endoglin): listed by Baccin 2019 (via LIANA), CellTalkDB, Cellinker (via LIANA), ConnectomeDB2025, EMBRACE (via LIANA), LIANA consensus, LRdb, NicheNet v1, NicheNet v2, OmniPath ligrecextra, Qiao 2014, Ramilowski 2015, connectomeDB2020, iTALK; secreted ligand; literature supported; predicted; PMID 9872992
- BMPR1A+BMPR2: listed by CellChatDB (via LIANA), CellChatDB v2, CellPhoneDB (via LIANA), CellPhoneDB v5, Cellinker (via LIANA), ICELLNET (via LIANA), ICELLNET v2, LIANA consensus, OmniPath ligrecextra; BMP signalling; secreted signaling; KEGG: hsa04350; Signaling by BMP; ligand-receptor; Cytokine: TGF; stimulation; PMID 26893264, 22710174, 18436533, 31619522, 10692589, 12700180, 15064755, 27252362, 10881198, 11263668
- BMPR1B+BMPR2: listed by CellChatDB (via LIANA), CellChatDB v2, CellPhoneDB (via LIANA), CellPhoneDB v5, Cellinker (via LIANA), ICELLNET (via LIANA), ICELLNET v2, LIANA consensus, OmniPath ligrecextra; BMP signalling; secreted signaling; KEGG: hsa04350; Signaling by BMP; ligand-receptor; Cytokine: TGF; stimulation; PMID 26893264, 22710174, 18436533, 12700180, 15064755, 27252362, 9872992, 7811286, 11263668, 10880444
- HJV (Hemojuvelin): listed by Baccin 2019 (via LIANA), CellTalkDB, Cellinker (via LIANA), ConnectomeDB2025, EMBRACE (via LIANA), LIANA consensus, NicheNet v2, OmniPath ligrecextra, connectomeDB2020; secreted ligand; PMID 18287331, 23029472, 25938661, 18335997
- ACVR2A+BMPR1B: listed by CellChatDB (via LIANA), CellPhoneDB (via LIANA), Cellinker (via LIANA), ICELLNET (via LIANA), LIANA consensus, OmniPath ligrecextra; stimulation; PMID 18436533, 27252362, 26893264
- ACVR2B+BMPR1B: listed by CellChatDB (via LIANA), CellPhoneDB (via LIANA), Cellinker (via LIANA), ICELLNET (via LIANA), LIANA consensus, OmniPath ligrecextra; stimulation; PMID 18436533, 15064755, 27252362, 26893264
- ACVR2A+BMPR1A: listed by CellChatDB (via LIANA), CellPhoneDB (via LIANA), ICELLNET (via LIANA), LIANA consensus, OmniPath ligrecextra; stimulation; PMID 18436533, 26893264
- ACVR2B+BMPR1A: listed by CellChatDB (via LIANA), CellPhoneDB (via LIANA), ICELLNET (via LIANA), LIANA consensus, OmniPath ligrecextra; stimulation; PMID 18436533, 26893264
- HFE2: listed by LRdb, NicheNet v1, Ramilowski 2015, iTALK; literature supported; predicted; PMID 18287331
- RGMB (Repulsive guidance molecule B): listed by ConnectomeDB2025, LIANA consensus, NicheNet v1, connectomeDB2020; secreted ligand; predicted; PMID 15671031, 23029472
- BMPR1A+ACVR2A: listed by CellChatDB v2, CellPhoneDB v5, ICELLNET v2; BMP signalling; secreted signaling; KEGG: hsa04350; Signaling by BMP; ligand-receptor; Cytokine: TGF; PMID 26893264, 22710174, 18436533
- BMPR1A+ACVR2B: listed by CellChatDB v2, CellPhoneDB v5, ICELLNET v2; BMP signalling; secreted signaling; KEGG: hsa04350; Signaling by BMP; ligand-receptor; Cytokine: TGF; PMID 26893264, 22710174, 18436533
- BMPR1B+ACVR2A: listed by CellChatDB v2, CellPhoneDB v5, ICELLNET v2; BMP signalling; secreted signaling; KEGG: hsa04350; Signaling by BMP; ligand-receptor; Cytokine: TGF; PMID 26893264, 22710174, 18436533
- BMPR1B+ACVR2B: listed by CellChatDB v2, CellPhoneDB v5, ICELLNET v2; BMP signalling; secreted signaling; KEGG: hsa04350; Signaling by BMP; ligand-receptor; Cytokine: TGF; PMID 26893264, 22710174, 18436533
- SMO (Protein smoothened): listed by CellPhoneDB (via LIANA), CellTalkDB, LIANA consensus; PMID 32103204
- ACVRL1 (Activin receptor type-1-like): listed by Guide to Pharmacology (via LIANA), OmniPath ligrecextra; stimulation
- GPC1 (Glypican-1): listed by CellTalkDB, LIANA consensus; PMID 23624389
- RGMA (Repulsive guidance molecule A): listed by ConnectomeDB2025, NicheNet v1; predicted; PMID 23029472
- ACTR2 (Actin-related protein 2): listed by LIANA consensus
- FGFR1 (Fibroblast growth factor receptor 1): listed by NicheNet v1; predicted
- FGFR2 (Fibroblast growth factor receptor 2): listed by NicheNet v1; predicted
- FGFR3 (Fibroblast growth factor receptor 3): listed by NicheNet v1; predicted
- FGFR4 (Fibroblast growth factor receptor 4): listed by NicheNet v1; predicted
- GREM1 (Gremlin-1): listed by Cellinker (via LIANA)
- NEO1 (Neogenin): listed by NicheNet v1; predicted

Ligand: BMP2
Protein name: Bone morphogenetic protein 2